Curated chemical-gene interactions, Comparative Toxicogenomics Database (part 2 of 4)
Organism: Rattus norvegicus

- [the compound results in increased abundance of Particulate Matter] which results in decreased expression of FICD mRNA (PMID 28106813)
- [the compound results in increased abundance of Ozone] which results in increased expression of FKBP5 mRNA (PMID 37047376)
- [Coal Ash results in increased abundance of the compound] which results in increased expression of FKBP5 mRNA (PMID 35867597)
- [[Vehicle Emissions results in increased abundance of the compound] which results in increased abundance of Particulate Matter] which results in increased expression of FKBP5 mRNA (PMID 35867597)
- [the compound results in increased abundance of Particulate Matter] which results in decreased expression of FNDC3B mRNA (PMID 28106813)
- [[the compound results in increased abundance of Ozone] which co-treated with Metyrapone] results in increased expression of FOS mRNA (PMID 37088303)
- [the compound results in increased abundance of Ozone] which results in decreased expression of FOS mRNA (PMID 37088303)
- [the compound results in increased abundance of Ozone] which results in increased phosphorylation of FOXO1A protein (PMID 24967006)
- [the compound results in increased abundance of Ozone] which results in increased phosphorylation of FOXO3A protein (PMID 24967006)
- [the compound results in increased abundance of Particulate Matter] which results in decreased expression of FRAS1 mRNA (PMID 28106813)
- [the compound results in increased abundance of Particulate Matter] which results in decreased expression of FZD4 mRNA (PMID 28106813)
- [the compound results in increased abundance of Ozone] which results in decreased expression of G6PC1 mRNA (PMID 36412511)
- [the compound results in increased abundance of Particulate Matter] which affects the expression of GABRP mRNA (PMID 28106813)
- [the compound results in increased abundance of Ozone] which results in decreased expression of GAPDH mRNA (PMID 37088303)
- [the compound results in increased abundance of Particulate Matter] which results in decreased expression of GLI3 mRNA (PMID 28106813)
- [the compound results in increased abundance of Particulate Matter] which results in increased expression of GLYCAM1 mRNA (PMID 28106813)
- [the compound results in increased abundance of Particulate Matter] which results in decreased expression of GNAO1 mRNA (PMID 28106813)
- [the compound results in increased abundance of Particulate Matter] which results in increased expression of GNG10 mRNA (PMID 28106813)
- [the compound results in increased abundance of Particulate Matter] which results in increased expression of GP2 mRNA (PMID 28106813)
- [the compound results in increased abundance of Ozone] which results in increased expression of GPD1 mRNA (PMID 37088303)
- [the compound results in increased abundance of Ozone] which results in decreased expression of GPM6A mRNA (PMID 37871705)
- [the compound results in increased abundance of Particulate Matter] which results in decreased expression of GPR137B mRNA (PMID 28106813)
- [the compound results in increased abundance of Particulate Matter] which results in decreased expression of GPX4 protein (PMID 37832483)
- [the compound results in increased abundance of Particulate Matter] which results in increased expression of GREM1 mRNA (PMID 28106813)
- [the compound results in increased abundance of Ozone] which results in increased phosphorylation of GSK3A protein (PMID 37088303)
- [the compound results in increased abundance of Ozone] which results in increased expression of GSK3B mRNA (PMID 34790285)
- [the compound results in increased abundance of Ozone] which results in increased phosphorylation of GSK3B protein (PMID 34790285, 37088303)
- [the compound results in increased abundance of Ozone] which results in increased expression of GSS mRNA (PMID 37047376)
- [the compound results in increased abundance of Particulate Matter] which affects the expression of H19 mRNA (PMID 28106813)
- [the compound results in increased abundance of [Particulate Matter co-treated with Ozone]] which results in increased expression of H2AX protein (PMID 36423397)
- [the compound results in increased abundance of Particulate Matter] which results in decreased expression of H2-Q7-PS1 mRNA (PMID 28106813)
- [the compound results in increased abundance of Ozone] which results in increased expression of HAMP mRNA (PMID 33317425)
- [the compound results in increased abundance of Particulate Matter] which results in decreased expression of HBA-A2 mRNA (PMID 28106813)
- [the compound results in increased abundance of Particulate Matter] which results in decreased expression of HBE1 mRNA (PMID 28106813)
- [the compound results in increased abundance of Particulate Matter] which results in decreased expression of HGD mRNA (PMID 28106813)
- [the compound results in increased abundance of Particulate Matter] which results in decreased expression of HIPK4 mRNA (PMID 28106813)
- [the compound results in increased abundance of Ozone] which affects the expression of HK2 mRNA (PMID 37088303)
- [[the compound results in increased abundance of Ozone] which co-treated with Metyrapone] results in increased expression of HK2 mRNA (PMID 37088303)
- [the compound results in increased abundance of Particulate Matter] which results in decreased expression of HMGB1 protein (PMID 32636363)
- [the compound results in increased abundance of Particulate Matter] which results in increased expression of HMGB1 protein (PMID 34852269)
- [the compound results in increased abundance of [Particulate Matter co-treated with Ozone]] which results in increased expression of HMOX1 mRNA (PMID 36423397)
- [the compound results in increased abundance of Particulate Matter] which results in increased expression of HMOX1 mRNA (PMID 25119738)
- [Vehicle Emissions results in increased abundance of the compound] which results in decreased expression of HMOX1 mRNA (PMID 38466202)
- [the compound results in increased abundance of Particulate Matter] which results in decreased expression of HMOX2 mRNA (PMID 28106813)
- [the compound results in increased abundance of Particulate Matter] which results in increased expression of HMOX2-PS1 mRNA (PMID 28106813)
- [the compound results in increased abundance of Ozone] which results in decreased expression of HNF4A mRNA (PMID 36412511)
- [the compound results in increased abundance of Ozone] which results in increased expression of HP mRNA (PMID 33317425)
- [the compound results in increased abundance of Particulate Matter] which results in increased expression of HP mRNA (PMID 28106813)
- [Coal Ash results in increased abundance of the compound] which results in decreased expression of HSD11B1 mRNA (PMID 35867597)
- [Coal Ash results in increased abundance of the compound] which results in decreased expression of HSD11B2 mRNA (PMID 35867597)
- 4-phenylbutyric acid inhibits the reaction [[the compound results in increased abundance of Particulate Matter] which results in increased expression of HSPA5 protein] (PMID 39442789)
- [the compound results in increased abundance of Particulate Matter] which results in increased expression of HSPA5 protein (PMID 39442789)
- 4-phenylbutyric acid inhibits the reaction [[the compound results in increased abundance of Particulate Matter] which results in decreased expression of HSPA9 protein] (PMID 39442789)
- [the compound results in increased abundance of Particulate Matter] which results in decreased expression of HSPA9 protein (PMID 39442789)
- [[the compound results in increased abundance of Ozone] which co-treated with Dietary Fats] results in increased expression of HTR2B mRNA (PMID 36412511)
- [the compound results in increased abundance of Particulate Matter] which results in decreased expression of HYAL1 mRNA (PMID 28106813)
- [the compound results in increased abundance of Particulate Matter] which results in increased expression of IFNK mRNA (PMID 28106813)
- [the compound results in increased abundance of Particulate Matter] which affects the expression of IGD mRNA (PMID 28106813)
- [the compound results in increased abundance of Particulate Matter] which results in increased expression of IGF2 mRNA (PMID 28106813)
- [[the compound results in increased abundance of Ozone] which co-treated with Metyrapone] results in increased expression of IGFBP1 mRNA (PMID 37088303)
- [the compound results in increased abundance of Ozone] which results in increased expression of IGFBP1 mRNA (PMID 37088303)
- [the compound results in increased abundance of Ozone] which results in decreased expression of IGFBP6 mRNA (PMID 37871705)
- [the compound results in increased abundance of Ozone] which affects the expression of IL10 protein (PMID 34790285)
- [the compound results in increased abundance of Ozone] which results in increased expression of IL10 mRNA (PMID 34790285)
- [the compound results in increased abundance of Particulate Matter] which results in increased expression of IL10 mRNA (PMID 28106813)
- [the compound results in increased abundance of Particulate Matter] which results in increased expression of IL13RA1 mRNA (PMID 29632393)
- [the compound results in increased abundance of Particulate Matter] which results in increased expression of IL16 mRNA (PMID 29632393)
- [the compound results in increased abundance of Ozone] which results in increased expression of IL17A mRNA (PMID 34790285)
- [the compound results in increased abundance of Ozone] which results in increased expression of IL17A protein (PMID 34790285)
- [the compound results in increased abundance of Ozone] which results in increased expression of IL1B mRNA (PMID 34790285)
- [the compound results in increased abundance of Ozone] which results in increased expression of IL1B protein (PMID 34790285)
- [the compound results in increased abundance of [Particulate Matter co-treated with Ozone]] which results in increased expression of IL1B mRNA (PMID 36423397)
- [the compound results in increased abundance of Particulate Matter] which results in increased expression of IL1B mRNA (PMID 28106813)
- [the compound results in increased abundance of Particulate Matter] which results in increased secretion of IL1B protein (PMID 39019094)
- [Coal Ash results in increased abundance of the compound] which results in increased expression of IL1B protein (PMID 35867597)
- [U 0126 co-treated with [the compound results in increased abundance of Particulate Matter]] results in increased secretion of IL1B protein (PMID 39019094)
- [Vehicle Emissions results in increased abundance of the compound] which results in decreased expression of IL1B mRNA (PMID 38466202)
- [[Vehicle Emissions results in increased abundance of the compound] which results in increased abundance of Particulate Matter] which results in increased expression of IL1B protein (PMID 35867597)
- [Coal Ash results in increased abundance of the compound] which results in decreased expression of IL33 mRNA (PMID 35867597)
- [[Vehicle Emissions results in increased abundance of the compound] which results in increased abundance of Particulate Matter] which results in decreased expression of IL33 mRNA (PMID 35867597)
- [the compound results in increased abundance of [Particulate Matter co-treated with Ozone]] which results in increased expression of IL4 mRNA (PMID 36423397)
- [the compound results in increased abundance of Particulate Matter] which results in increased expression of IL6 mRNA (PMID 28106813)
- [the compound results in increased abundance of Particulate Matter] which results in increased secretion of IL6 protein (PMID 39019094)
- [Coal Ash results in increased abundance of the compound] which results in increased expression of IL6 mRNA (PMID 35867597)
- [Coal Ash results in increased abundance of the compound] which results in increased expression of IL6 protein (PMID 35867597)
- [U 0126 co-treated with [the compound results in increased abundance of Particulate Matter]] results in increased secretion of IL6 protein (PMID 39019094)
- [Vehicle Emissions results in increased abundance of the compound] which affects the expression of IL6 mRNA (PMID 38466202)
- [[Vehicle Emissions results in increased abundance of the compound] which results in increased abundance of Particulate Matter] which results in increased expression of IL6 mRNA (PMID 35867597)
- [[Vehicle Emissions results in increased abundance of the compound] which results in increased abundance of Particulate Matter] which results in increased expression of IL6 protein (PMID 35867597)
- [the compound results in increased abundance of Ozone] which results in decreased expression of INSR mRNA (PMID 36412511)
- [[the compound results in increased abundance of Ozone] which co-treated with Metyrapone] results in increased phosphorylation of IRS1 protein (PMID 37088303)
- [the compound results in increased abundance of Ozone] which results in decreased expression of IRS1 mRNA (PMID 36412511, 37088303)
- [the compound results in increased abundance of Ozone] which results in increased phosphorylation of IRS1 protein (PMID 37088303)
- [the compound results in increased abundance of Ozone] which results in decreased expression of IRS2 mRNA (PMID 36412511, 37088303)
- [the compound results in increased abundance of Ozone] which results in decreased expression of ITGAM mRNA (PMID 37047376)
- [the compound results in increased abundance of Ozone] which results in decreased expression of ITGB4 mRNA (PMID 20510671)
- [the compound results in increased abundance of Ozone] which results in decreased expression of ITGB4 protein (PMID 20510671)
- [the compound results in increased abundance of Ozone] which results in decreased expression of ITGBL1 mRNA (PMID 37871705)
- [the compound results in increased abundance of Particulate Matter] which results in increased expression of ITLN1 mRNA (PMID 28106813)
- [the compound results in increased abundance of Particulate Matter] which results in decreased expression of JCAD mRNA (PMID 28106813)
- [the compound results in increased abundance of Particulate Matter] which results in increased expression of JSRP1 mRNA (PMID 28106813)
- [[the compound results in increased abundance of Ozone] which co-treated with Metyrapone] affects the expression of JUN mRNA (PMID 37088303)
- [the compound results in increased abundance of Particulate Matter] which results in increased expression of KCNE3 mRNA (PMID 28106813)
- [the compound results in increased abundance of Particulate Matter] which results in decreased expression of KCNJ15 mRNA (PMID 28106813)
- [the compound results in increased abundance of Particulate Matter] which results in decreased expression of KCNN3 mRNA (PMID 28106813)
- [the compound results in increased abundance of Particulate Matter] which results in decreased expression of KLHDC8B mRNA (PMID 28106813)
- [the compound results in increased abundance of Particulate Matter] which results in decreased expression of KPNA5 mRNA (PMID 28106813)
- [[the compound results in increased abundance of Ozone] which co-treated with Metyrapone] results in increased expression of KRAS mRNA (PMID 37088303)
- [the compound results in increased abundance of Ozone] which results in increased expression of KRAS mRNA (PMID 37088303)
- [the compound results in increased abundance of Particulate Matter] which results in decreased expression of KRT75 mRNA (PMID 28106813)
- [the compound results in increased abundance of Particulate Matter] which results in increased expression of KRT77 mRNA (PMID 28106813, 33194559)
- [the compound results in increased abundance of Particulate Matter] which results in increased expression of LCN2 mRNA (PMID 28106813)
- [the compound results in increased abundance of Particulate Matter] which affects the expression of LDHA mRNA (PMID 30807911)
- [the compound results in increased abundance of Particulate Matter] which results in increased expression of LDHB mRNA (PMID 30807911)
- [the compound results in increased abundance of Particulate Matter] which results in decreased expression of LEF1 mRNA (PMID 28106813)
- [[the compound results in increased abundance of Ozone] which co-treated with Metyrapone] results in increased expression of LEP mRNA (PMID 37088303)
- [the compound results in increased abundance of Ozone] which results in increased expression of LEP mRNA (PMID 37088303)
- [Coal Ash results in increased abundance of the compound] which results in decreased expression of LHB protein (PMID 35867597)
- [the compound results in increased abundance of Particulate Matter] which results in decreased expression of LIFR mRNA (PMID 28106813)
- [the compound results in increased abundance of Particulate Matter] which results in increased expression of LMOD2 mRNA (PMID 28106813)
- [the compound results in increased abundance of Particulate Matter] which results in increased expression of LRRC10 mRNA (PMID 28106813)
- [the compound results in increased abundance of Particulate Matter] which results in decreased expression of LRRN4 mRNA (PMID 28106813)
- [the compound results in increased abundance of Particulate Matter] which results in increased expression of LY6AL mRNA (PMID 28106813)
- [the compound results in increased abundance of Particulate Matter] which results in increased expression of LY6B mRNA (PMID 28106813)
- [the compound results in increased abundance of Particulate Matter] which results in decreased expression of LYPD8 mRNA (PMID 28106813)
- [the compound results in increased abundance of Particulate Matter] which results in increased phosphorylation of MAPK1 protein (PMID 39019094)
- U 0126 inhibits the reaction [[the compound results in increased abundance of Particulate Matter] which results in increased phosphorylation of MAPK1 protein] (PMID 39019094)
- [the compound results in increased abundance of Particulate Matter] which results in increased phosphorylation of MAPK3 protein (PMID 39019094)
- U 0126 inhibits the reaction [[the compound results in increased abundance of Particulate Matter] which results in increased phosphorylation of MAPK3 protein] (PMID 39019094)
- [the compound results in increased abundance of Particulate Matter] which results in decreased expression of MARVELD2 mRNA (PMID 28106813)
- [the compound results in increased abundance of Particulate Matter] which results in increased expression of MB mRNA (PMID 28106813)
- [the compound results in increased abundance of Particulate Matter] which results in decreased expression of MEG3 mRNA (PMID 28106813)
- [the compound results in increased abundance of Particulate Matter] which results in decreased expression of MFAP3 mRNA (PMID 28106813)
- [the compound results in increased abundance of Particulate Matter] which results in increased expression of MFAP4 mRNA (PMID 28106813)
- 4-phenylbutyric acid inhibits the reaction [[the compound results in increased abundance of Particulate Matter] which results in decreased expression of MFN2 protein] (PMID 39442789)
- [the compound results in increased abundance of Particulate Matter] which results in decreased expression of MFN2 protein (PMID 39442789)
- [the compound results in increased abundance of Particulate Matter] which results in decreased expression of MFSD2 mRNA (PMID 28106813)
- [the compound results in increased abundance of [Particulate Matter co-treated with Ozone]] which results in increased expression of MGMT mRNA (PMID 36423397)
- [the compound results in increased abundance of [Particulate Matter co-treated with Ozone]] which results in increased expression of MIR136 mRNA (PMID 36423397)
- [the compound results in increased abundance of [Particulate Matter co-treated with Ozone]] which results in increased expression of MIR300 mRNA (PMID 36423397)
- [the compound results in increased abundance of [Particulate Matter co-treated with Ozone]] which results in increased expression of MIR3543 mRNA (PMID 36423397)
- [the compound results in increased abundance of [Particulate Matter co-treated with Ozone]] which results in increased expression of MIR370 mRNA (PMID 36423397)
- [the compound results in increased abundance of [Particulate Matter co-treated with Ozone]] which results in increased expression of MIR409 mRNA (PMID 36423397)
- [the compound results in increased abundance of [Particulate Matter co-treated with Ozone]] which results in increased expression of MIR434 mRNA (PMID 36423397)
- [the compound results in increased abundance of [Particulate Matter co-treated with Ozone]] which results in increased expression of MIR486 mRNA (PMID 36423397)
- [the compound results in increased abundance of [Particulate Matter co-treated with Ozone]] which results in increased expression of MIR541 mRNA (PMID 36423397)
- [the compound results in increased abundance of Particulate Matter] which results in increased expression of MKI67 mRNA (PMID 28106813)
- [the compound results in increased abundance of Particulate Matter] which results in decreased expression of MLC1 mRNA (PMID 28106813)
- [the compound results in increased abundance of [Particulate Matter co-treated with Ozone]] which results in increased expression of MLH1 mRNA (PMID 36423397)
- [the compound results in increased abundance of Particulate Matter] which results in increased expression of MLIP mRNA (PMID 28106813)
- [the compound results in increased abundance of Particulate Matter] which results in increased expression of MRGBP mRNA (PMID 28106813)
- [the compound results in increased abundance of Particulate Matter] which results in increased expression of MRPL1 mRNA (PMID 28106813)
- [the compound results in increased abundance of Ozone] which results in decreased expression of MSLN mRNA (PMID 37871705)
- [the compound results in increased abundance of Particulate Matter] which results in decreased expression of MSR1 mRNA (PMID 28106813)
- [the compound results in increased abundance of Ozone] which results in increased expression of MT1 mRNA (PMID 31520820)
- Metyrapone inhibits the reaction [[the compound results in increased abundance of Ozone] which results in increased expression of MT1 mRNA] (PMID 31520820)
- [the compound results in increased abundance of Particulate Matter] which results in decreased expression of MTCP1 mRNA (PMID 28106813)
- [[the compound results in increased abundance of Ozone] which co-treated with Dietary Fats] results in decreased expression of MVD mRNA (PMID 36412511)
- [the compound results in increased abundance of Ozone] which results in decreased expression of MXRA8 mRNA (PMID 37871705)
- [the compound results in increased abundance of Particulate Matter] which results in increased expression of MYBPC3 mRNA (PMID 28106813)
- [the compound results in increased abundance of Particulate Matter] which results in increased expression of MYH7 mRNA (PMID 28106813)
- [the compound results in increased abundance of Particulate Matter] which results in decreased expression of MYH7B mRNA (PMID 28106813)
- [the compound results in increased abundance of Particulate Matter] which results in increased expression of MYL4 mRNA (PMID 28106813)
- [the compound results in increased abundance of Particulate Matter] which results in decreased expression of MYO7A mRNA (PMID 33194559)
- [the compound results in increased abundance of Particulate Matter] which results in increased expression of MYOZ2 mRNA (PMID 28106813)
- [the compound results in increased abundance of Particulate Matter] which results in increased expression of NAIP2 mRNA (PMID 28106813)
- [the compound results in increased abundance of Ozone] which results in decreased expression of NDRG1 mRNA (PMID 37871705)
- [the compound results in increased abundance of Particulate Matter] which affects the expression of NDUFS2 mRNA (PMID 30807911)
- [the compound results in increased abundance of Particulate Matter] which results in decreased expression of NEK10 mRNA (PMID 33194559)
- [the compound results in increased abundance of [Particulate Matter co-treated with Ozone]] which results in increased expression of NFE2L2 mRNA (PMID 36423397)
- the compound results in increased expression of and affects the localization of NFE2L2 protein (PMID 28389379)
- [the compound results in increased abundance of Ozone] which results in increased expression of NGF mRNA (PMID 21075861)
- [the compound results in increased abundance of Ozone] which results in increased expression of NGF protein (PMID 21075861)
- [the compound results in increased abundance of Particulate Matter] which results in increased expression of NGP mRNA (PMID 28106813)
- [the compound results in increased abundance of Particulate Matter] which results in decreased expression of NHSL1 mRNA (PMID 28106813)
- [Coal Ash results in increased abundance of the compound] which results in decreased expression of NMUR1 mRNA (PMID 35867597)
- [the compound results in increased abundance of Particulate Matter] which results in increased expression of NOS2 mRNA (PMID 25119738, 32004873)
- [Vehicle Emissions results in increased abundance of the compound] which results in decreased expression of NOS2 mRNA (PMID 38466202)
- [the compound results in increased abundance of Particulate Matter] which results in decreased expression of NOS3 mRNA (PMID 25119738, 30245447)
- [the compound results in increased abundance of Particulate Matter] which results in decreased expression of NOS3 protein (PMID 30245447)

Compound: Air Pollutants (MeSH D000393)
